2-Nitropropane: biotransformation pathway (enviPath, EAWAG-BBD)

2-Nitropropane is a clear, colorless liquid with a mild, fruity odor, that can cause acute liver damage ([http://www.ncbi.nlm.nih.gov/pubmed/16445897|Borges et al., 2006]). The primary routes of potential human exposure to 2-nitropropane are inhalation, ingestion, and skin contact. This pathway is based on the biodegradation carried out by fungal organisms ([http://www.ncbi.nlm.nih.gov/pubmed/9501443|Gorlatova et al., 1998]).